One subsystem of Published model iRS605_fixed, a genome-scale metabolic model of an organism that the file does not name: 1 reaction.
The model file names no subsystems; reactions are grouped by the subsystem or pathway that their identifiers have in BiGG, VMH, KEGG or MetaCyc, so a group may be only a fragment of its pathway.

reaction | equation | compartment | EC | gene rule | PMID
2C-methyl-D-erythritol 2,4 cyclodiphosphate dehydratase | 2-C-methyl-D-erythritol 2,4-cyclodiphosphate + NADH -> 1-hydroxy-2-methyl-2-(E)-butenyl 4-diphosphate + H2O + NAD+ | cytosol | - | - | -

Subsystem: Polyprenyl Metabolism